hsa-miR-19b-1-5p
Mus musculus, miRTarBase

Content: experimentally tested microRNA to target interactions; genes are those of the organism named

Weak evidence from HITS-CLIP聽, PMID 24038734 (2):
P2ry1 Zxda
